Reaction: ATP + D-Pantoate <-> ADP + (R)-4-Phosphopantoate (SABIO-RK)

Thermococcus kodakaraensis: pantoate kinase (EC 2.7.1.169), TK2141 (Q5JHF1). Source: Pantoate kinase and phosphopantothenate synthetase, two novel enzymes necessary for CoA biosynthesis in the Archaea (PMID 19666462).
  - D-Pantoate + ATP => ADP + (R)-4-Phosphopantoate; rate law Michaelis-Menten; recombinant; pH 8, 42 °C; Km(ATP) 0.00047 ± 1e-05 M, kcat/Km(ATP) 3100 M^-1 s^-1, concentration(ATP) 0 to 0.005 M, kcat 1.48 ± 0.01 s^-1, concentration(D-Pantoate) 0.005 M, concentration(unknown compound) 0.0068 mg/ml, Vmax 4.517e-05 ± 3.333e-07 mol s^-1 g^-1
  - ATP + D-Pantoate => ADP + (R)-4-Phosphopantoate; rate law Michaelis-Menten; recombinant; pH 8, 42 °C; kcat/Km(D-Pantoate) 1300 M^-1 s^-1, Km(D-Pantoate) 0.0012 ± 0.0001 M, concentration(ATP) 0.005 M, concentration(unknown compound) 0.0068 mg/ml, concentration(D-Pantoate) 0 to 0.005 M, kcat 1.56 ± 0.03 s^-1, Vmax 4.783e-05 ± 1e-06 mol s^-1 g^-1